Possible Homo sapiens genes, matched automatically to the figure's text: RHO, GIP, PPIC

Caption: Schematic representation of the interactions between Rho/Rho-kinase signaling and bone morphogenetic protein (BMP)/transforming growth factor (TGF)-β signaling. In SM22-tet-BMPR2R899X mice, the levels of GTP-RhoA and MYPT1 phosphorylation were elevated, thus indicating that Rho/Rho-kinase signaling was activated. Two possible pathways, namely the Smad-dependent and Smad-independent pathways, in which BMP/TGF-β signaling activated Rho/Rho-kinase signaling are known. We confirmed that the Smad-dependent pathway was not altered. We therefore speculate that Rho/Rho-kinase signaling was activated via the Smad-independent pathway. Rho-GEF, Rho guanine nucleotide exchange factor; PP1c, catalytic subunit; M20, a 20-kDa subunit of unknown function; P, inorganic phosphate.
Paper: Rho-kinase inhibition alleviates pulmonary hypertension in transgenic mice expressing a dominant-negative type II bone morphogenetic protein receptor gene. Tadashi Yasuda, et al. Am J Physiol Lung Cell Mol Physiol. 2011 Nov;301(5):L667-L674. PMC3774329, Fig. 6
Pathway figure: The interactions between Rho/Rho-kinase signaling and bone morphogenetic protein (BMP)/transforming growth factor (TGF)B signaling
